azaspiracid
Rattus norvegicus, Comparative Toxicogenomics Database, MeSH C406592

Azaspiracid results in increased expression of protein:
- Timp1 (PMID 26865666)

Effects on cell and tissue processes:
- azaspiracid affects cardiac muscle tissue development, in Myocardium (PMID 26865666)
- azaspiracid affects regulation of blood pressure, in Arteries (PMID 26865666)
